Relations of Homo sapiens FAM9A in Comparative Toxicogenomics Database, through Pathway Commons

FAM9A is affected by Arsenic [PMID 25304211]; aflatoxin B1 [PMID 22100608]; benzo[a]pyrene [PMID 22316170, 27901495]; benzo[e]pyrene [PMID 30157460]; methapyrilene [PMID 30157460]; paracetamol [PMID 26690555].